lipid transport enabled by mttp Drer
GO-CAM causal activity model. Organism: Danio rerio.
Gene products: mttp

Activities:
1. activity of mttp [mutant phenotype: PMID 32760060]
   is causally upstream of or within lipid transport [mutant phenotype: PMID 32760060]
Other statements:
- lipid transport
- molecular_function
- mttp